S-(1,2-dichlorovinyl)cysteine (part 18 of 20)
Homo sapiens, Comparative Toxicogenomics Database, MeSH C039961

- [S-(1,2-dichlorovinyl)cysteine affects the susceptibility to Lipopolysaccharides] which results in increased expression of STARD5 mRNA (PMID 35811015)
- [S-(1,2-dichlorovinyl)cysteine affects the susceptibility to Lipopolysaccharides] which results in increased expression of STARD6 mRNA (PMID 35811015)
- [S-(1,2-dichlorovinyl)cysteine affects the susceptibility to Lipopolysaccharides] which results in increased expression of STAT1 mRNA (PMID 35811015)
- [S-(1,2-dichlorovinyl)cysteine affects the susceptibility to Lipopolysaccharides] which results in increased expression of STAT2 mRNA (PMID 35811015)
- [S-(1,2-dichlorovinyl)cysteine affects the susceptibility to Lipopolysaccharides] which results in increased expression of STAT4 mRNA (PMID 35811015)
- [S-(1,2-dichlorovinyl)cysteine co-treated with Lipopolysaccharides] results in increased expression of STAT4 mRNA (PMID 35811015)
- [S-(1,2-dichlorovinyl)cysteine affects the susceptibility to Lipopolysaccharides] which results in increased expression of STAT5A mRNA (PMID 35811015)
- [S-(1,2-dichlorovinyl)cysteine affects the susceptibility to Lipopolysaccharides] which results in increased expression of STC2 mRNA (PMID 35811015)
- [S-(1,2-dichlorovinyl)cysteine co-treated with Lipopolysaccharides] results in decreased expression of STC2 mRNA (PMID 35811015)
- [S-(1,2-dichlorovinyl)cysteine co-treated with Lipopolysaccharides] results in decreased expression of STEAP1 mRNA (PMID 35811015)
- [S-(1,2-dichlorovinyl)cysteine affects the susceptibility to Lipopolysaccharides] which results in increased expression of STEAP2 mRNA (PMID 35811015)
- [S-(1,2-dichlorovinyl)cysteine co-treated with Lipopolysaccharides] results in decreased expression of STEAP2 mRNA (PMID 35811015)
- [S-(1,2-dichlorovinyl)cysteine affects the susceptibility to Lipopolysaccharides] which results in increased expression of STEAP3 mRNA (PMID 35811015)
- [S-(1,2-dichlorovinyl)cysteine co-treated with Lipopolysaccharides] results in decreased expression of STEAP3 mRNA (PMID 35811015)
- [S-(1,2-dichlorovinyl)cysteine affects the susceptibility to Lipopolysaccharides] which results in increased expression of STEAP4 mRNA (PMID 35811015)
- [S-(1,2-dichlorovinyl)cysteine co-treated with Lipopolysaccharides] results in increased expression of STEAP4 mRNA (PMID 35811015)
- [S-(1,2-dichlorovinyl)cysteine co-treated with Lipopolysaccharides] results in decreased expression of STING1 mRNA (PMID 35811015)
- [S-(1,2-dichlorovinyl)cysteine affects the susceptibility to Lipopolysaccharides] which results in increased expression of STK17B mRNA (PMID 35811015)
- [S-(1,2-dichlorovinyl)cysteine affects the susceptibility to Lipopolysaccharides] which results in increased expression of STK26 mRNA (PMID 35811015)
- [S-(1,2-dichlorovinyl)cysteine affects the susceptibility to Lipopolysaccharides] which results in increased expression of STK31 mRNA (PMID 35811015)
- [S-(1,2-dichlorovinyl)cysteine affects the susceptibility to Lipopolysaccharides] which results in increased expression of STK33 mRNA (PMID 35811015)
- [S-(1,2-dichlorovinyl)cysteine co-treated with Lipopolysaccharides] results in increased expression of STK33 mRNA (PMID 35811015)
- [S-(1,2-dichlorovinyl)cysteine affects the susceptibility to Lipopolysaccharides] which results in increased expression of STK38L mRNA (PMID 35811015)
- [S-(1,2-dichlorovinyl)cysteine affects the susceptibility to Lipopolysaccharides] which results in increased expression of STK4-DT mRNA (PMID 35811015)
- [S-(1,2-dichlorovinyl)cysteine affects the susceptibility to Lipopolysaccharides] which results in increased expression of STOX2 mRNA (PMID 35811015)
- [S-(1,2-dichlorovinyl)cysteine co-treated with Lipopolysaccharides] results in increased expression of STOX2 mRNA (PMID 35811015)
- [S-(1,2-dichlorovinyl)cysteine affects the susceptibility to Lipopolysaccharides] which results in increased expression of STPG3-AS1 mRNA (PMID 35811015)
- [S-(1,2-dichlorovinyl)cysteine co-treated with Lipopolysaccharides] results in increased expression of STPG3-AS1 mRNA (PMID 35811015)
- [S-(1,2-dichlorovinyl)cysteine affects the susceptibility to Lipopolysaccharides] which results in increased expression of STRA6 mRNA (PMID 35811015)
- [S-(1,2-dichlorovinyl)cysteine affects the susceptibility to Lipopolysaccharides] which results in increased expression of STUM mRNA (PMID 35811015)
- [S-(1,2-dichlorovinyl)cysteine co-treated with Lipopolysaccharides] results in decreased expression of STUM mRNA (PMID 35811015)
- [S-(1,2-dichlorovinyl)cysteine affects the susceptibility to Lipopolysaccharides] which results in increased expression of STX11 mRNA (PMID 35811015)
- [S-(1,2-dichlorovinyl)cysteine co-treated with Lipopolysaccharides] results in increased expression of STX11 mRNA (PMID 35811015)
- [S-(1,2-dichlorovinyl)cysteine affects the susceptibility to Lipopolysaccharides] which results in increased expression of STX19 mRNA (PMID 35811015)
- [S-(1,2-dichlorovinyl)cysteine co-treated with Lipopolysaccharides] results in decreased expression of STX1A mRNA (PMID 35811015)
- [S-(1,2-dichlorovinyl)cysteine affects the susceptibility to Lipopolysaccharides] which results in increased expression of STXBP6 mRNA (PMID 35811015)
- [S-(1,2-dichlorovinyl)cysteine affects the susceptibility to Lipopolysaccharides] which results in increased expression of STYXL2 mRNA (PMID 35811015)
- [S-(1,2-dichlorovinyl)cysteine co-treated with Lipopolysaccharides] results in decreased expression of STYXL2 mRNA (PMID 35811015)
- [S-(1,2-dichlorovinyl)cysteine affects the susceptibility to Lipopolysaccharides] which results in increased expression of SUCNR1 mRNA (PMID 35811015)
- [S-(1,2-dichlorovinyl)cysteine co-treated with Lipopolysaccharides] results in decreased expression of SUCNR1 mRNA (PMID 35811015)
- [S-(1,2-dichlorovinyl)cysteine affects the susceptibility to Lipopolysaccharides] which results in increased expression of SUGT1P1 mRNA (PMID 35811015)
- [S-(1,2-dichlorovinyl)cysteine affects the susceptibility to Lipopolysaccharides] which results in increased expression of SULT1B1 mRNA (PMID 35811015)
- [S-(1,2-dichlorovinyl)cysteine co-treated with Lipopolysaccharides] results in decreased expression of SULT1B1 mRNA (PMID 35811015)
- [S-(1,2-dichlorovinyl)cysteine co-treated with Lipopolysaccharides] results in increased expression of SULT1C3 mRNA (PMID 35811015)
- [S-(1,2-dichlorovinyl)cysteine affects the susceptibility to Lipopolysaccharides] which results in increased expression of SUOX mRNA (PMID 35811015)
- [S-(1,2-dichlorovinyl)cysteine affects the susceptibility to Lipopolysaccharides] which results in increased expression of SUSD3 mRNA (PMID 35811015)
- [S-(1,2-dichlorovinyl)cysteine co-treated with Lipopolysaccharides] results in decreased expression of SUSD3 mRNA (PMID 35811015)
- [S-(1,2-dichlorovinyl)cysteine affects the susceptibility to Lipopolysaccharides] which results in increased expression of SV2B mRNA (PMID 35811015)
- [S-(1,2-dichlorovinyl)cysteine co-treated with Lipopolysaccharides] results in decreased expression of SV2B mRNA (PMID 35811015)
- [S-(1,2-dichlorovinyl)cysteine affects the susceptibility to Lipopolysaccharides] which results in increased expression of SYCE2 mRNA (PMID 35811015)
- [S-(1,2-dichlorovinyl)cysteine co-treated with Lipopolysaccharides] results in increased expression of SYCP1 mRNA (PMID 35811015)
- [S-(1,2-dichlorovinyl)cysteine affects the susceptibility to Lipopolysaccharides] which results in increased expression of SYDE1 mRNA (PMID 35811015)
- [S-(1,2-dichlorovinyl)cysteine affects the susceptibility to Lipopolysaccharides] which results in increased expression of SYNC mRNA (PMID 35811015)
- [S-(1,2-dichlorovinyl)cysteine co-treated with Lipopolysaccharides] results in increased expression of SYNC mRNA (PMID 35811015)
- [S-(1,2-dichlorovinyl)cysteine co-treated with Lipopolysaccharides] results in decreased expression of SYNE3 mRNA (PMID 35811015)
- [S-(1,2-dichlorovinyl)cysteine affects the susceptibility to Lipopolysaccharides] which results in increased expression of SYNGR3 mRNA (PMID 35811015)
- [S-(1,2-dichlorovinyl)cysteine co-treated with Lipopolysaccharides] results in increased expression of SYNGR3 mRNA (PMID 35811015)
- [S-(1,2-dichlorovinyl)cysteine affects the susceptibility to Lipopolysaccharides] which results in increased expression of SYT12 mRNA (PMID 35811015)
- [S-(1,2-dichlorovinyl)cysteine co-treated with Lipopolysaccharides] results in decreased expression of SYT12 mRNA (PMID 35811015)
- [S-(1,2-dichlorovinyl)cysteine affects the susceptibility to Lipopolysaccharides] which results in increased expression of SYT16 mRNA (PMID 35811015)
- [S-(1,2-dichlorovinyl)cysteine co-treated with Lipopolysaccharides] results in increased expression of SYT16 mRNA (PMID 35811015)
- [S-(1,2-dichlorovinyl)cysteine co-treated with Lipopolysaccharides] results in decreased expression of SYT17 mRNA (PMID 35811015)
- [S-(1,2-dichlorovinyl)cysteine affects the susceptibility to Lipopolysaccharides] which results in increased expression of SYT2 mRNA (PMID 35811015)
- [S-(1,2-dichlorovinyl)cysteine co-treated with Lipopolysaccharides] results in decreased expression of SYT2 mRNA (PMID 35811015)
- [S-(1,2-dichlorovinyl)cysteine affects the susceptibility to Lipopolysaccharides] which results in increased expression of SYT4 mRNA (PMID 35811015)
- [S-(1,2-dichlorovinyl)cysteine affects the susceptibility to Lipopolysaccharides] which results in increased expression of SYT7 mRNA (PMID 35811015)
- [S-(1,2-dichlorovinyl)cysteine co-treated with Lipopolysaccharides] results in decreased expression of SYT7 mRNA (PMID 35811015)
- S-(1,2-dichlorovinyl)cysteine inhibits the reaction [Lipopolysaccharides results in increased expression of SYTL3 mRNA] (PMID 35811015)
- [S-(1,2-dichlorovinyl)cysteine affects the susceptibility to Lipopolysaccharides] which results in increased expression of SYTL5 mRNA (PMID 35811015)
- [S-(1,2-dichlorovinyl)cysteine co-treated with Lipopolysaccharides] results in increased expression of SYTL5 mRNA (PMID 35811015)
- S-(1,2-dichlorovinyl)cysteine inhibits the reaction [Lipopolysaccharides results in increased expression of TAC3 mRNA] (PMID 35811015)
- [S-(1,2-dichlorovinyl)cysteine co-treated with Lipopolysaccharides] results in decreased expression of TACC2 mRNA (PMID 35811015)
- [S-(1,2-dichlorovinyl)cysteine affects the susceptibility to Lipopolysaccharides] which results in increased expression of TACR1 mRNA (PMID 35811015)
- [S-(1,2-dichlorovinyl)cysteine affects the susceptibility to Lipopolysaccharides] which results in increased expression of TAF1A-AS1 mRNA (PMID 35811015)
- [S-(1,2-dichlorovinyl)cysteine affects the susceptibility to Lipopolysaccharides] which results in increased expression of TAF4B mRNA (PMID 35811015)
- [S-(1,2-dichlorovinyl)cysteine co-treated with Lipopolysaccharides] results in increased expression of TAGLN3 mRNA (PMID 35811015)
- [S-(1,2-dichlorovinyl)cysteine affects the susceptibility to Lipopolysaccharides] which results in increased expression of TAL2 mRNA (PMID 35811015)
- [S-(1,2-dichlorovinyl)cysteine co-treated with Lipopolysaccharides] results in decreased expression of TANC1 mRNA (PMID 35811015)
- [S-(1,2-dichlorovinyl)cysteine affects the susceptibility to Lipopolysaccharides] which results in increased expression of TAP1 mRNA (PMID 35811015)
- [S-(1,2-dichlorovinyl)cysteine co-treated with Lipopolysaccharides] results in decreased expression of TBATA mRNA (PMID 35811015)
- [S-(1,2-dichlorovinyl)cysteine affects the susceptibility to Lipopolysaccharides] which results in increased expression of TBC1D10A mRNA (PMID 35811015)
- [S-(1,2-dichlorovinyl)cysteine affects the susceptibility to Lipopolysaccharides] which results in increased expression of TBC1D10C mRNA (PMID 35811015)
- [S-(1,2-dichlorovinyl)cysteine co-treated with Lipopolysaccharides] results in decreased expression of TBC1D10C mRNA (PMID 35811015)
- S-(1,2-dichlorovinyl)cysteine inhibits the reaction [Lipopolysaccharides results in decreased expression of TBC1D29P mRNA] (PMID 35811015)
- [S-(1,2-dichlorovinyl)cysteine co-treated with Lipopolysaccharides] results in decreased expression of TBC1D4 mRNA (PMID 35811015)
- S-(1,2-dichlorovinyl)cysteine inhibits the reaction [Lipopolysaccharides results in increased expression of TBILA mRNA] (PMID 35811015)
- [S-(1,2-dichlorovinyl)cysteine co-treated with Lipopolysaccharides] results in increased expression of TBR1 mRNA (PMID 35811015)
- [S-(1,2-dichlorovinyl)cysteine affects the susceptibility to Lipopolysaccharides] which results in increased expression of TBX15 mRNA (PMID 35811015)
- [S-(1,2-dichlorovinyl)cysteine affects the susceptibility to Lipopolysaccharides] which results in increased expression of TBX21 mRNA (PMID 35811015)
- [S-(1,2-dichlorovinyl)cysteine affects the susceptibility to Lipopolysaccharides] which results in increased expression of TBX3 mRNA (PMID 35811015)
- [S-(1,2-dichlorovinyl)cysteine affects the susceptibility to Lipopolysaccharides] which results in increased expression of TBX6 mRNA (PMID 35811015)
- [S-(1,2-dichlorovinyl)cysteine affects the susceptibility to Lipopolysaccharides] which results in increased expression of TBXA2R mRNA (PMID 35811015)
- [S-(1,2-dichlorovinyl)cysteine co-treated with Lipopolysaccharides] results in decreased expression of TBXA2R mRNA (PMID 35811015)
- [S-(1,2-dichlorovinyl)cysteine affects the susceptibility to Lipopolysaccharides] which results in increased expression of TC2N mRNA (PMID 35811015)
- [S-(1,2-dichlorovinyl)cysteine co-treated with Lipopolysaccharides] results in decreased expression of TCEA3 mRNA (PMID 35811015)
- [S-(1,2-dichlorovinyl)cysteine affects the susceptibility to Lipopolysaccharides] which results in increased expression of TCEAL8 mRNA (PMID 35811015)
- [S-(1,2-dichlorovinyl)cysteine affects the susceptibility to Lipopolysaccharides] which results in increased expression of TCF23 mRNA (PMID 35811015)
- [S-(1,2-dichlorovinyl)cysteine co-treated with Lipopolysaccharides] results in increased expression of TCF24 mRNA (PMID 35811015)
- [S-(1,2-dichlorovinyl)cysteine affects the susceptibility to Lipopolysaccharides] which results in increased expression of TCF3P1 mRNA (PMID 35811015)
- S-(1,2-dichlorovinyl)cysteine inhibits the reaction [Lipopolysaccharides results in increased expression of TCF7 mRNA] (PMID 35811015)
- S-(1,2-dichlorovinyl)cysteine inhibits the reaction [Lipopolysaccharides results in increased expression of TCIM mRNA] (PMID 35811015)
- [S-(1,2-dichlorovinyl)cysteine co-treated with Lipopolysaccharides] results in increased expression of TDH mRNA (PMID 35811015)
- [S-(1,2-dichlorovinyl)cysteine affects the susceptibility to Lipopolysaccharides] which results in increased expression of TDRD7 mRNA (PMID 35811015)
- [S-(1,2-dichlorovinyl)cysteine co-treated with Lipopolysaccharides] results in decreased expression of TDRD9 mRNA (PMID 35811015)
- [S-(1,2-dichlorovinyl)cysteine affects the susceptibility to Lipopolysaccharides] which results in increased expression of TEAD4 mRNA (PMID 35811015)
- [S-(1,2-dichlorovinyl)cysteine co-treated with Lipopolysaccharides] results in decreased expression of TEK mRNA (PMID 35811015)
- [S-(1,2-dichlorovinyl)cysteine affects the susceptibility to Lipopolysaccharides] which results in increased expression of TENM3-AS1 mRNA (PMID 35811015)
- [S-(1,2-dichlorovinyl)cysteine affects the susceptibility to Lipopolysaccharides] which results in increased expression of TENT5C mRNA (PMID 35811015)
- [S-(1,2-dichlorovinyl)cysteine co-treated with Lipopolysaccharides] results in decreased expression of TESC mRNA (PMID 35811015)
- S-(1,2-dichlorovinyl)cysteine inhibits the reaction [Lipopolysaccharides results in decreased expression of TESPA1 mRNA] (PMID 35811015)
- [S-(1,2-dichlorovinyl)cysteine affects the susceptibility to Lipopolysaccharides] which results in increased expression of TET1 mRNA (PMID 35811015)
- [S-(1,2-dichlorovinyl)cysteine affects the susceptibility to Lipopolysaccharides] which results in increased expression of TET2-AS1 mRNA (PMID 35811015)
- [S-(1,2-dichlorovinyl)cysteine co-treated with Lipopolysaccharides] results in increased expression of TET2-AS1 mRNA (PMID 35811015)
- [S-(1,2-dichlorovinyl)cysteine affects the susceptibility to Lipopolysaccharides] which results in increased expression of TEX11 mRNA (PMID 35811015)
- [S-(1,2-dichlorovinyl)cysteine co-treated with Lipopolysaccharides] results in decreased expression of TEX11 mRNA (PMID 35811015)
- [S-(1,2-dichlorovinyl)cysteine affects the susceptibility to Lipopolysaccharides] which results in increased expression of TEX19 mRNA (PMID 35811015)
- [S-(1,2-dichlorovinyl)cysteine co-treated with Lipopolysaccharides] results in increased expression of TEX19 mRNA (PMID 35811015)
- [S-(1,2-dichlorovinyl)cysteine co-treated with Lipopolysaccharides] results in increased expression of TEX41 mRNA (PMID 35811015)
- [S-(1,2-dichlorovinyl)cysteine affects the susceptibility to Lipopolysaccharides] which results in increased expression of TEX50 mRNA (PMID 35811015)
- [S-(1,2-dichlorovinyl)cysteine co-treated with Lipopolysaccharides] results in increased expression of TEX50 mRNA (PMID 35811015)
- [S-(1,2-dichlorovinyl)cysteine co-treated with Lipopolysaccharides] results in decreased expression of TEX9 mRNA (PMID 35811015)
- S-(1,2-dichlorovinyl)cysteine inhibits the reaction [Lipopolysaccharides results in increased expression of TFAP2A mRNA] (PMID 35811015)
- [S-(1,2-dichlorovinyl)cysteine affects the susceptibility to Lipopolysaccharides] which results in increased expression of TFAP2E mRNA (PMID 35811015)
- [S-(1,2-dichlorovinyl)cysteine affects the susceptibility to Lipopolysaccharides] which results in increased expression of TFPI2 mRNA (PMID 35811015)
- [S-(1,2-dichlorovinyl)cysteine co-treated with Lipopolysaccharides] results in increased expression of TFPI2 mRNA (PMID 35811015)
- [S-(1,2-dichlorovinyl)cysteine affects the susceptibility to Lipopolysaccharides] which results in increased expression of TGFB3 mRNA (PMID 35811015)
- [S-(1,2-dichlorovinyl)cysteine affects the susceptibility to Lipopolysaccharides] which results in increased expression of TGFBR2 mRNA (PMID 35811015)
- [S-(1,2-dichlorovinyl)cysteine co-treated with Lipopolysaccharides] results in decreased expression of TGFBR2 mRNA (PMID 35811015)
- [S-(1,2-dichlorovinyl)cysteine affects the susceptibility to Lipopolysaccharides] which results in increased expression of TGM3 mRNA (PMID 35811015)
- [S-(1,2-dichlorovinyl)cysteine affects the susceptibility to Lipopolysaccharides] which results in increased expression of TGM5 mRNA (PMID 35811015)
- [S-(1,2-dichlorovinyl)cysteine co-treated with Lipopolysaccharides] results in decreased expression of TGM5 mRNA (PMID 35811015)
- [S-(1,2-dichlorovinyl)cysteine affects the susceptibility to Lipopolysaccharides] which results in increased expression of THAP8 mRNA (PMID 35811015)
- [S-(1,2-dichlorovinyl)cysteine co-treated with Lipopolysaccharides] results in decreased expression of THBS2 mRNA (PMID 35811015)
- [S-(1,2-dichlorovinyl)cysteine affects the susceptibility to Lipopolysaccharides] which results in increased expression of THBS4 mRNA (PMID 35811015)
- [S-(1,2-dichlorovinyl)cysteine affects the susceptibility to Lipopolysaccharides] which results in increased expression of THEM6 mRNA (PMID 35811015)
- [S-(1,2-dichlorovinyl)cysteine co-treated with Lipopolysaccharides] results in decreased expression of THEM6 mRNA (PMID 35811015)
- [S-(1,2-dichlorovinyl)cysteine affects the susceptibility to Lipopolysaccharides] which results in increased expression of THYN1 mRNA (PMID 35811015)
- S-(1,2-dichlorovinyl)cysteine inhibits the reaction [Lipopolysaccharides results in increased expression of TIAM2 mRNA] (PMID 35811015)
- [S-(1,2-dichlorovinyl)cysteine affects the susceptibility to Lipopolysaccharides] which results in increased expression of TICAM2 mRNA (PMID 35811015)
- [S-(1,2-dichlorovinyl)cysteine affects the susceptibility to Lipopolysaccharides] which results in increased expression of TIFA mRNA (PMID 35811015)
- [S-(1,2-dichlorovinyl)cysteine co-treated with Lipopolysaccharides] results in increased expression of TIFA mRNA (PMID 35811015)
- S-(1,2-dichlorovinyl)cysteine inhibits the reaction [Lipopolysaccharides results in decreased expression of TIGD4 mRNA] (PMID 35811015)
- [S-(1,2-dichlorovinyl)cysteine affects the susceptibility to Lipopolysaccharides] which results in increased expression of TIGIT mRNA (PMID 35811015)
- [S-(1,2-dichlorovinyl)cysteine co-treated with Lipopolysaccharides] results in decreased expression of TIGIT mRNA (PMID 35811015)
- [S-(1,2-dichlorovinyl)cysteine affects the susceptibility to Lipopolysaccharides] which results in increased expression of TIMP4 mRNA (PMID 35811015)
- [S-(1,2-dichlorovinyl)cysteine co-treated with Lipopolysaccharides] results in increased expression of TIMP4 mRNA (PMID 35811015)
- [S-(1,2-dichlorovinyl)cysteine affects the susceptibility to Lipopolysaccharides] which results in increased expression of TJP2 mRNA (PMID 35811015)
- [S-(1,2-dichlorovinyl)cysteine affects the susceptibility to Lipopolysaccharides] which results in increased expression of TK2 mRNA (PMID 35811015)
- [S-(1,2-dichlorovinyl)cysteine affects the susceptibility to Lipopolysaccharides] which results in increased expression of TLCD3A mRNA (PMID 35811015)
- [S-(1,2-dichlorovinyl)cysteine affects the susceptibility to Lipopolysaccharides] which results in increased expression of TLE1P1 mRNA (PMID 35811015)
- [S-(1,2-dichlorovinyl)cysteine co-treated with Lipopolysaccharides] results in decreased expression of TLR3 mRNA (PMID 35811015)
- [S-(1,2-dichlorovinyl)cysteine affects the susceptibility to Lipopolysaccharides] which results in increased expression of TLR7 mRNA (PMID 35811015)
- [S-(1,2-dichlorovinyl)cysteine co-treated with Lipopolysaccharides] results in decreased expression of TLR7 mRNA (PMID 35811015)
- [S-(1,2-dichlorovinyl)cysteine affects the susceptibility to Lipopolysaccharides] which results in increased expression of TLR8 mRNA (PMID 35811015)
- [S-(1,2-dichlorovinyl)cysteine co-treated with Lipopolysaccharides] results in decreased expression of TLR8 mRNA (PMID 35811015)
- [S-(1,2-dichlorovinyl)cysteine co-treated with Lipopolysaccharides] results in decreased expression of TM4SF18 mRNA (PMID 35811015)
- [S-(1,2-dichlorovinyl)cysteine affects the susceptibility to Lipopolysaccharides] which results in increased expression of TM4SF20 mRNA (PMID 35811015)
- [S-(1,2-dichlorovinyl)cysteine co-treated with Lipopolysaccharides] results in increased expression of TM4SF20 mRNA (PMID 35811015)
- S-(1,2-dichlorovinyl)cysteine inhibits the reaction [Lipopolysaccharides results in decreased expression of TMC4 mRNA] (PMID 35811015)
- [S-(1,2-dichlorovinyl)cysteine affects the susceptibility to Lipopolysaccharides] which results in increased expression of TMC6 mRNA (PMID 35811015)
- [S-(1,2-dichlorovinyl)cysteine co-treated with Lipopolysaccharides] results in decreased expression of TMC6 mRNA (PMID 35811015)
- [S-(1,2-dichlorovinyl)cysteine affects the susceptibility to Lipopolysaccharides] which results in increased expression of TMC7 mRNA (PMID 35811015)
- [S-(1,2-dichlorovinyl)cysteine co-treated with Lipopolysaccharides] results in decreased expression of TMC7 mRNA (PMID 35811015)
- [S-(1,2-dichlorovinyl)cysteine affects the susceptibility to Lipopolysaccharides] which results in increased expression of TMC8 mRNA (PMID 35811015)
- S-(1,2-dichlorovinyl)cysteine inhibits the reaction [Lipopolysaccharides results in increased expression of TMCC2 mRNA] (PMID 35811015)
- [S-(1,2-dichlorovinyl)cysteine affects the susceptibility to Lipopolysaccharides] which results in increased expression of TMEFF1 mRNA (PMID 35811015)
- [S-(1,2-dichlorovinyl)cysteine affects the susceptibility to Lipopolysaccharides] which results in increased expression of TMEM121B mRNA (PMID 35811015)
- [S-(1,2-dichlorovinyl)cysteine co-treated with Lipopolysaccharides] results in decreased expression of TMEM121B mRNA (PMID 35811015)
- [S-(1,2-dichlorovinyl)cysteine affects the susceptibility to Lipopolysaccharides] which results in increased expression of TMEM140 mRNA (PMID 35811015)
- [S-(1,2-dichlorovinyl)cysteine affects the susceptibility to Lipopolysaccharides] which results in increased expression of TMEM150C mRNA (PMID 35811015)
- [S-(1,2-dichlorovinyl)cysteine co-treated with Lipopolysaccharides] results in decreased expression of TMEM150C mRNA (PMID 35811015)
- [S-(1,2-dichlorovinyl)cysteine affects the susceptibility to Lipopolysaccharides] which results in increased expression of TMEM154 mRNA (PMID 35811015)
- [S-(1,2-dichlorovinyl)cysteine affects the susceptibility to Lipopolysaccharides] which results in increased expression of TMEM156 mRNA (PMID 35811015)
- [S-(1,2-dichlorovinyl)cysteine co-treated with Lipopolysaccharides] results in decreased expression of TMEM156 mRNA (PMID 35811015)
- [S-(1,2-dichlorovinyl)cysteine affects the susceptibility to Lipopolysaccharides] which results in increased expression of TMEM169 mRNA (PMID 35811015)
- [S-(1,2-dichlorovinyl)cysteine co-treated with Lipopolysaccharides] results in decreased expression of TMEM169 mRNA (PMID 35811015)
- S-(1,2-dichlorovinyl)cysteine inhibits the reaction [Lipopolysaccharides results in increased expression of TMEM171 mRNA] (PMID 35811015)
- [S-(1,2-dichlorovinyl)cysteine affects the susceptibility to Lipopolysaccharides] which results in increased expression of TMEM176A mRNA (PMID 35811015)
- [S-(1,2-dichlorovinyl)cysteine co-treated with Lipopolysaccharides] results in decreased expression of TMEM178A mRNA (PMID 35811015)
- [S-(1,2-dichlorovinyl)cysteine affects the susceptibility to Lipopolysaccharides] which results in increased expression of TMEM200C mRNA (PMID 35811015)
- [S-(1,2-dichlorovinyl)cysteine affects the susceptibility to Lipopolysaccharides] which results in increased expression of TMEM215 mRNA (PMID 35811015)
- [S-(1,2-dichlorovinyl)cysteine co-treated with Lipopolysaccharides] results in decreased expression of TMEM215 mRNA (PMID 35811015)
- [S-(1,2-dichlorovinyl)cysteine affects the susceptibility to Lipopolysaccharides] which results in increased expression of TMEM217 mRNA (PMID 35811015)
- [S-(1,2-dichlorovinyl)cysteine affects the susceptibility to Lipopolysaccharides] which results in increased expression of TMEM221 mRNA (PMID 35811015)
- [S-(1,2-dichlorovinyl)cysteine co-treated with Lipopolysaccharides] results in decreased expression of TMEM221 mRNA (PMID 35811015)
- [S-(1,2-dichlorovinyl)cysteine affects the susceptibility to Lipopolysaccharides] which results in increased expression of TMEM232 mRNA (PMID 35811015)
- [S-(1,2-dichlorovinyl)cysteine affects the susceptibility to Lipopolysaccharides] which results in increased expression of TMEM253 mRNA (PMID 35811015)
- [S-(1,2-dichlorovinyl)cysteine co-treated with Lipopolysaccharides] results in increased expression of TMEM253 mRNA (PMID 35811015)
- [S-(1,2-dichlorovinyl)cysteine co-treated with Lipopolysaccharides] results in decreased expression of TMEM271 mRNA (PMID 35811015)
- S-(1,2-dichlorovinyl)cysteine inhibits the reaction [Lipopolysaccharides results in decreased expression of TMEM273 mRNA] (PMID 35811015)
- [S-(1,2-dichlorovinyl)cysteine co-treated with Lipopolysaccharides] results in decreased expression of TMEM37 mRNA (PMID 35811015)
- [S-(1,2-dichlorovinyl)cysteine affects the susceptibility to Lipopolysaccharides] which results in increased expression of TMEM40 mRNA (PMID 35811015)
- [S-(1,2-dichlorovinyl)cysteine co-treated with Lipopolysaccharides] results in increased expression of TMEM40 mRNA (PMID 35811015)
- [S-(1,2-dichlorovinyl)cysteine affects the susceptibility to Lipopolysaccharides] which results in increased expression of TMEM47 mRNA (PMID 35811015)
- [S-(1,2-dichlorovinyl)cysteine affects the susceptibility to Lipopolysaccharides] which results in increased expression of TMEM86A mRNA (PMID 35811015)
- [S-(1,2-dichlorovinyl)cysteine co-treated with Lipopolysaccharides] results in decreased expression of TMEM86A mRNA (PMID 35811015)
- [S-(1,2-dichlorovinyl)cysteine affects the susceptibility to Lipopolysaccharides] which results in increased expression of TMEM87B mRNA (PMID 35811015)
- [S-(1,2-dichlorovinyl)cysteine co-treated with Lipopolysaccharides] results in decreased expression of TMEM87B mRNA (PMID 35811015)
- [S-(1,2-dichlorovinyl)cysteine affects the susceptibility to Lipopolysaccharides] which results in increased expression of TMEM88 mRNA (PMID 35811015)
- [S-(1,2-dichlorovinyl)cysteine co-treated with Lipopolysaccharides] results in increased expression of TMEM88 mRNA (PMID 35811015)
- S-(1,2-dichlorovinyl)cysteine inhibits the reaction [Lipopolysaccharides results in decreased expression of TMEM92-AS1 mRNA] (PMID 35811015)
- [S-(1,2-dichlorovinyl)cysteine affects the susceptibility to Lipopolysaccharides] which results in increased expression of TMOD2 mRNA (PMID 35811015)
- [S-(1,2-dichlorovinyl)cysteine affects the susceptibility to Lipopolysaccharides] which results in increased expression of TMPRSS11F mRNA (PMID 35811015)
